ModelSEED biochemistry: compounds

3-heptaprenyl-sn-glycero-1-phosphate (cpd40184): formula C38H63O6P, charge -2; SMILES CC(C)=CCC/C(C)=C/CC/C(C)=C/CC/C(C)=C/CC/C(C)=C/CC/C(C)=C/CC/C(C)=C/COC[C@H](O)COP(=O)([O-])[O-]; InChIKey CVJYKALOCTYTRR-HNNRUBMXSA-L; synonyms (2S)-3-{[(2E,6E,10E,14E,18E,22E)-3,7,11,15,19,23,27-heptamethyloctacosa-2,6,10,14,18,22,26-heptaen-1-yl]oxy}-2-hydroxypropyl phosphate; 1-heptaprenyl-glycero-3-phosphate; heptaprenylglycerophosphate; heptaprenylglycerophosphate(1-); heptaprenylglyceryl phosphate; heptaprenylglyceryl phosphate(2-); MetaCyc CPD-22694; ChEBI 64781; reaction: all-trans-Heptaprenyl diphosphate + DL-Glyceryl 1-phosphate <=> PPi + 3-heptaprenyl-sn-glycero-1-phosphate (rxn50198)
3-(4-hydroxycyclohex-2-en-1-ylidene)pyruvate (cpd40185): formula C9H9O4, charge -1; SMILES O=C([O-])C(=O)C=C1C=CC(O)CC1; InChIKey MPMDLNLJFJLITQ-UHFFFAOYSA-M; synonyms 3-(4-hydroxycyclohex-2-en-1-ylidene)-2-oxopropanoate; 3-(4-hydroxycyclohex-2-enylidene)-2-oxopropanoate; 3-(4-hydroxycyclohex-2-enylidene)pyruvate(1-); ChEBI 64789; reaction: NADH + H+ + 3-(4-hydroxycyclohex-2-en-1-ylidene)pyruvate <=> NAD + tetrahydro-4-hydroxyphenylpyruvate (rxn50242)
tetrahydrotyrosine (cpd40187): formula C9H15NO3, charge 0; SMILES [NH3+]C(CC1C=CC(O)CC1)C(=O)[O-]; InChIKey IDAZNKKJQCQDMT-UHFFFAOYSA-N; synonyms 2-ammonio-3-(4-hydroxycyclohex-2-en-1-yl)propanoate; 2-azaniumyl-3-(4-hydroxycyclohex-2-en-1-yl)propanoate; H4Tyr; ChEBI 64791; reaction: L-Phenylalanine + tetrahydro-4-hydroxyphenylpyruvate <=> Phenylpyruvate + tetrahydrotyrosine (rxn50142)
(+)-sativene (cpd40188): formula C15H24, charge 0; SMILES C=C1[C@@H]2CC[C@H]3[C@@H]2[C@@H](C(C)C)CC[C@]13C; InChIKey VOBBUADSYROGAT-GVLTWOEFSA-N; synonyms (1R,3aS,4R,7R,7aR)-4-methyl-8-methylene-7-(propan-2-yl)-octahydro-1H-1,4-methanoindene; (1R,3aS,4R,7R,7aR)-7-isopropyl-4-methyl-8-methyleneoctahydro-1H-1,4-methanoindene; ChEBI 64800; reaction: Farnesyldiphosphate <=> PPi + (+)-sativene (rxn50141)
a 1-acyl-2-octadecanoyl-sn-glycero-3-phosphate (cpd40191): formula C22H40O8PR, charge -2; SMILES *C(=O)OC[C@H](COP(=O)([O-])[O-])OC(=O)CCCCCCCCCCCCCCCCC; synonyms 1-acyl-2-octadecanoyl-sn-glycero-3-phosphate; 1-acyl-2-stearoyl-sn-glycero-3-phosphate; 1-acyl-2-stearoyl-sn-glycero-3-phosphate(2-); a 1-acyl-2-stearoyl-sn-glycerol 3-phosphate; MetaCyc 2-Stearoyl-L-Phosphatidate; ChEBI 64861; reaction: strcoa + 1-Acyl-sn-glycerol 3-phosphate <=> CoA + a 1-acyl-2-octadecanoyl-sn-glycero-3-phosphate (rxn50173)
a 1-acyl-2-tetradecanoyl-sn-glycero-3-phosphate (cpd40192): formula C18H32O8PR, charge -2; SMILES *C(=O)OC[C@H](COP(=O)([O-])[O-])OC(=O)CCCCCCCCCCCCC; synonyms 1-acyl-2-myristoyl-sn-glycero-3-phosphate; 1-acyl-2-myristoyl-sn-glycero-3-phosphate(2-); 1-acyl-2-tetradecanoyl-sn-glycero-3-phosphate; ChEBI 64863; reaction: 1-Acyl-sn-glycerol 3-phosphate + Myristoyl-CoA <=> CoA + a 1-acyl-2-tetradecanoyl-sn-glycero-3-phosphate (rxn50174)
a 1-acyl-2-dodecanoyl-sn-glycero-3-phosphate (cpd40193): formula C16H28O8PR, charge -2; SMILES *C(=O)OC[C@H](COP(=O)([O-])[O-])OC(=O)CCCCCCCCCCC; synonyms 1-acyl-2-dodecanoyl-sn-glycero-3-phosphate; 1-acyl-2-lauroyl-sn-glycero-3-phosphate; 1-acyl-2-lauroyl-sn-glycero-3-phosphate(2-); ChEBI 64865; reaction: 1-Acyl-sn-glycerol 3-phosphate + Lauroyl-CoA <=> CoA + a 1-acyl-2-dodecanoyl-sn-glycero-3-phosphate (rxn51894)
a 1-acyl-2-hexadecanoyl-sn-glycero-3-phospho-(1D-myo-inositol) (cpd40195): formula C26H47O13PR, charge -1; SMILES *C(=O)OC[C@H](COP(=O)([O-])O[C@@H]1[C@H](O)[C@H](O)[C@@H](O)[C@H](O)[C@H]1O)OC(=O)CCCCCCCCCCCCCCC; synonyms 1-acyl-2-hexadecanoyl-sn-glycero-3-phospho-1D-myo-inositol; 1-acyl-2-palmitoyl-sn-glycero-3-phospho-1D-myo-inositol; 1-acyl-2-palmitoyl-sn-glycero-3-phospho-1D-myo-inositol(1-); ChEBI 64874; reaction: 1-Palmitoylglycerophosphocholine + 1-Acylglycerophosphoinositol <=> Glycerophosphocholine + a 1-acyl-2-hexadecanoyl-sn-glycero-3-phospho-(1D-myo-inositol) (rxn51375)
C20 sphinganine 1-phosphate (cpd40198): formula C20H43NO5P, charge -1; SMILES CCCCCCCCCCCCCCCCC[C@@H](O)[C@@H]([NH3+])COP(=O)([O-])[O-]; InChIKey WEYZCBKZGOIPIU-VQTJNVASSA-M; synonyms (2S,3R)-2-ammonio-3-hydroxyeicosyl phosphate; (2S,3R)-2-ammonio-3-hydroxyicosyl phosphate; (2S,3R)-2-azaniumyl-3-hydroxyeicosyl phosphate; (2S,3R)-2-azaniumyl-3-hydroxyicosyl phosphate; C20 sphinganine 1-phosphate(1-); ChEBI 64886; reaction: H2O + C20 sphinganine 1-phosphate => Phosphate + 1,3-eicosanediol, 2-amino- (rxn50184)
lanosteryl hexadecanoate (cpd40202): formula C46H80O2, charge 0; SMILES CCCCCCCCCCCCCCCC(=O)O[C@H]1CC[C@]2(C)C3=C(CC[C@H]2C1(C)C)[C@]1(C)CC[C@H]([C@H](C)CCC=C(C)C)[C@@]1(C)CC3; InChIKey DCWBURAGFIEWDG-GBMCFCNUSA-N; synonyms (3beta)-lanosta-8,24-dien-3-yl palmitate; lanosta-8,24-dien-3beta-yl hexadecanoate; lanosta-8,24-dien-3beta-yl palmitate; lanosterol hexadecanoate; lanosterol palmitate; lanosteryl hexadecenoate; ChEBI 64975; reaction: H2O + lanosteryl hexadecanoate => H+ + Palmitate + Lanosterol (rxn50206)
ergosteryl palmitate (cpd40203): formula C44H74O2, charge 0; SMILES CCCCCCCCCCCCCCCC(=O)O[C@H]1CC[C@@]2(C)C(=CC=C3[C@@H]4CC[C@H]([C@H](C)/C=C/[C@H](C)C(C)C)[C@@]4(C)CC[C@@H]32)C1; InChIKey OJDWINNMESMCGK-NXCSPJMSSA-N; synonyms (22E)-ergosta-5,7,22-trien-3beta-yl hexadecanoate; (22E)-ergosta-5,7,22-trien-3beta-yl palmitate; (3beta,22E)-ergosta-5,7,22-trien-3-yl palmitate; ergosterol hexadecanoate; ergosterol palmitate; ergosteryl hexadecanoate; ChEBI 64976; reaction: H2O + ergosteryl palmitate => H+ + Palmitate + Ergosterol (rxn50205)
1-octadecanoyl-2-acyl-sn-glycero-3-phospho-1D-myo-inositol (cpd40205): formula C28H51O13PR, charge -1; SMILES *C(=O)O[C@H](COC(=O)CCCCCCCCCCCCCCCCC)COP(=O)([O-])O[C@@H]1[C@H](O)[C@H](O)[C@@H](O)[C@H](O)[C@H]1O; synonyms 1-stearoyl-2-acyl-sn-glycero-3-phospho-1D-myo-inositol(1-); 1-stearoyl-2-acyl-sn-phosphatidylinositol(1-); ChEBI 65055; reaction: strcoa + a 2-acyl-sn-glycero-3-phospho-D-myo-inositol <=> CoA + 1-octadecanoyl-2-acyl-sn-glycero-3-phospho-1D-myo-inositol (rxn50178)
N-hexacosanoyl-eicosan-(4R)-hydroxysphinganine (cpd40207): formula C46H93NO4, charge 0; SMILES CCCCCCCCCCCCCCCCCCCCCCCCCC(=O)N[C@@H](CO)[C@H](O)[C@H](O)CCCCCCCCCCCCCCCC; InChIKey XXCJZFVZHPNILU-DTLWHLCPSA-N; synonyms Cer(t20:0/26:0); N-[(2S,3S,4R)-1,3,4-trihydroxyicosan-2-yl]hexacosanamide; N-hexacosanoyl-C20-phytosphingosine; ChEBI 65074; reaction: cerotoyl-CoA + (4R)-hydroxyeicosasphinganine <=> CoA + H+ + N-hexacosanoyl-eicosan-(4R)-hydroxysphinganine (rxn50226)
2-hydroxyoctadecanal (cpd40208): formula C18H36O2, charge 0; SMILES CCCCCCCCCCCCCCCCC(=O)CO; InChIKey GJGPDPIQJSUWJX-UHFFFAOYSA-N; synonyms 2-hydroxystearaldehyde; 2-oxidanyloctadecanal; alpha-hydroxyoctadecanal; alpha-hydroxystearaldehyde; ChEBI 65084; reaction: 4-hydroxyeicosasphinganine 1-phosphate <=> Phosphoethanolamine + 2-hydroxyoctadecanal (rxn50227)
1-O-alkyl-2-acyl-sn-glycero-3-phospho-1D-myo-inositol (cpd40213): formula C10H16O12PR2, charge -1; SMILES *OC[C@H](COP(=O)([O-])O[C@@H]1[C@H](O)[C@H](O)[C@@H](O)[C@H](O)[C@H]1O)OC(*)=O; synonyms 2-acyl-1-alkyl-sn-glycero-3-phospho-1D-myo-inositol(1-); ChEBI 65218; reaction: H2O + 1-O-alkyl-2-acyl-sn-glycero-3-phospho-(1'-myo-inositol-5'-phosphate) <=> Phosphate + 1-O-alkyl-2-acyl-sn-glycero-3-phospho-1D-myo-inositol (rxn56385)
beta-D-glucosyl-N-octanoylsphing-4E-enine (cpd40215): formula C32H61NO8, charge 0; SMILES CCCCCCCCCCCCC/C=C/[C@@H](O)[C@H](CO[C@@H]1O[C@H](CO)[C@@H](O)[C@H](O)[C@H]1O)NC(=O)CCCCCCC; InChIKey LCEXEEHGNKGJES-KHEBUCLESA-N; synonyms C8 beta-D-glucosylceramide; N-[(2S,3S,4E)-1-(beta-D-glucopyranosyloxy)-3-hydroxyoctadec-4-en-2-yl]octanamide; beta-D-glucosyl-N-(octanoyl)sphingosine; beta-D-glucosyl-N-octanoylsphingosine; ChEBI 65222; reaction: Cholesterol + beta-D-glucosyl-N-octanoylsphing-4E-enine <=> Cholesteryl-beta-D-glucoside + N-octanoylsphing-4-enine (rxn56893)
cyclobutadithymidine residue (cpd40216): formula C20H24N4O14P2R2, charge -2; SMILES *O[C@H]1C[C@H]2O[C@@H]1COP(=O)([O-])O[C@H]1C[C@@H](O[C@@H]1COP(*)(=O)[O-])N1C(=O)NC(=O)[C@@]3(C)[C@@H]1[C@H]1N2C(=O)NC(=O)[C@]13C; synonyms cyclobutadipyrimidine bis(deoxyribonucleotide)(2-) residue; cyclobutadipyrimidine(2-) residue; ChEBI 65263
psi-uridine residue (cpd40217): formula C9H10N2O8PR2, charge -1; SMILES *O[C@H]1[C@@H](O)[C@H](c2c[nH]c(=O)[nH]c2=O)O[C@@H]1COP(*)(=O)[O-]; ChEBI 65314
UMP residue (cpd40218): formula C9H10N2O8PR2, charge -1; SMILES *O[C@H]1[C@@H](O)[C@H](n2ccc(=O)[nH]c2=O)O[C@@H]1COP(*)(=O)[O-]; synonyms UMP(1-) residue; uridine 5'-phosphate(1-) residue; ChEBI 65315
bracteatin 6-O-beta-glucoside (cpd40220): formula C21H20O12, charge 0; SMILES O=C1C(=Cc2cc(O)c(O)c(O)c2)Oc2cc(O[C@@H]3O[C@H](CO)[C@@H](O)[C@H](O)[C@H]3O)cc(O)c21; InChIKey SFXSFWVZPKEDPA-LNCSSOGTSA-N; synonyms 4-hydroxy-3-oxo-2-(3,4,5-trihydroxybenzylidene)-2,3-dihydro-1-benzofuran-6-yl beta-D-glucopyranoside; bracteatin 6-O-beta-D-glucoside; ChEBI 66907; reaction: O2 + PHC 4'-O-glucoside => H2O + bracteatin 6-O-beta-glucoside (rxn50269)
N-docosanoylsphinganine (cpd40221): formula C40H81NO3, charge 0; SMILES CCCCCCCCCCCCCCCCCCCCCC(=O)N[C@@H](CO)[C@H](O)CCCCCCCCCCCCCCC; InChIKey SXPRAKSDHOEHIG-ZESVVUHVSA-N; synonyms N-(docosanoyl)-sphinganine; C22 dihydroceramide; C22 sphinganine; C22DH Cer; Cer(d18:0/22:0); DHC-A 18:0/22:0; N-(docosanoyl)-dihydroceramide; N-[(2S,3R)-1,3-dihydroxyoctadecan-2-yl]docosanamide; MetaCyc CPD-22035; ChEBI 67021; reaction: Sphinganine + Behenoyl-CoA <=> CoA + H+ + N-docosanoylsphinganine (rxn50515)
N-(2-hydroxydocosanoyl)-sphinganine (cpd40222): formula C40H81NO4, charge 0; SMILES CCCCCCCCCCCCCCCCCCCCC(O)C(=O)N[C@@H](CO)[C@H](O)CCCCCCCCCCCCCCC; InChIKey NNLQQNODNROHPW-BFNXHEPRSA-N; synonyms Cer(d18:0/22:0(2OH)); DHC-B' 18:0/22:0; N-(2-hydroxydocosanoyl)dihydroceramide; N-(2-hydroxydocosanoyl)dihydrosphingosine; N-[(2S,3R)-1,3-dihydroxyoctadecan-2-yl]-2-hydroxydocosanamide; ChEBI 67023; reaction: Sphinganine + 2-hydroxydocosanoyl-CoA <=> CoA + H+ + N-(2-hydroxydocosanoyl)-sphinganine (rxn50527)
N-docosanoyl-(4R)-hydroxysphinganine (cpd40223): formula C40H81NO4, charge 0; SMILES CCCCCCCCCCCCCCCCCCCCCC(=O)N[C@@H](CO)[C@H](O)[C@H](O)CCCCCCCCCCCCCC; InChIKey CIMNZQFRNXDRER-HIERITDVSA-N; synonyms Cer(t18:0/22:0); N-(docosanoyl)-4-hydroxysphinganine; N-(docosanoyl)-4R-hydroxysphinganine; N-(docosanoyl)-phytoceramide; N-[(2S,3S,4R)-1,3,4-trihydroxyoctadecan-2-yl]docosanamide; N-behenoyl-4-hydroxysphinganine; N-behenoylphytoceramide; N-behenoylphytosphingosine; ChEBI 67024; reaction: Phytosphingosine + Behenoyl-CoA <=> CoA + H+ + N-docosanoyl-(4R)-hydroxysphinganine (rxn55904)
N-eicosanoylsphinganine (cpd40224): formula C38H77NO3, charge 0; SMILES CCCCCCCCCCCCCCCCCCCC(=O)N[C@@H](CO)[C@H](O)CCCCCCCCCCCCCCC; InChIKey ZWAUSWHRQBSECP-PQQNNWGCSA-N; synonyms N-(arachidoyl)-sphinganine; N-(eicosanoyl)-sphinganine; N-(icosanoyl)-sphinganine; C20 dihydroceramide; C20DH Cer; C22 dihydrosphingosine; Cer(d18:0/20:0); DHC-A 18:0/20:0; MetaCyc CPD-22036; ChEBI 67027; reaction: Sphinganine + Icosanoyl-CoA <=> CoA + H+ + N-eicosanoylsphinganine (rxn50520)
N-eicosanoyl-(4R)-hydroxysphinganine (cpd40225): formula C38H77NO4, charge 0; SMILES CCCCCCCCCCCCCCCCCCCC(=O)N[C@@H](CO)[C@H](O)[C@H](O)CCCCCCCCCCCCCC; InChIKey HFJJUTILDZFUOE-BEAALGTASA-N; synonyms Cer(t18:0/20:0); N-(eicosanoyl)-4-hydroxysphinganine; N-(eicosanoyl)-4R-hydroxysphinganine; N-(eicosanoyl)-phytoceramide; N-[(2S,3S,4R)-1,3,4-trihydroxyoctadecan-2-yl]eicosanamide; N-[(2S,3S,4R)-1,3,4-trihydroxyoctadecan-2-yl]icosanamide; N-eicosanoylphytoceramide; N-eicosanoylphytosphingosine; ChEBI 67029; reaction: Icosanoyl-CoA + Phytosphingosine <=> CoA + H+ + N-eicosanoyl-(4R)-hydroxysphinganine (rxn55903)